Possible Homo sapiens genes, matched automatically to the figure's text: SOCS3, JAK2, STAT3, MTOR

Caption: Leptin signalling in a hippocampal neuron. Leptin, mainly released by adipose tissue, reaches a hippocampal neuron where, binding to LepRb, activates the JAK/STAT, PI3K/Akt, and AMPK signalling pathways. PI3K/Akt pathway activation leads to mTOR activation, influencing synthesis and aggregation of Tau, as well as GSK-3β inactivation, which, in turn, is not able to hyperphosphorylate Tau. AMPK pathway activation leads to PGC-1α and PPAR activation, which, translocated to the nucleus, inhibit BACE1 transcription and decrease Aβ production. SOCS3 and PTP1B are negative regulators of leptin signalling acting on JAK2 and, therefore, generate leptin resistance that may cause the worsening of AD.
Paper: Obesity as a Risk Factor for Dementia and Alzheimer’s Disease: The Role of Leptin. Juan Antonio Flores-Cordero, et al. Int J Mol Sci. 2022 May;23(9):5202. PMC9099768, F1
Pathway figure: Obesity as a Risk Factor for Dementia and Alzheimer’s Disease: The Role of Leptin
